MNXR204890: reaction in the MetaNetX namespace

Reaction: 4 alpha-D-galactose (MNXM1364486) = Galactan (ECMDB21653) (MNXM1563979) + 4 H2O (WATER)
Not balanced or not checked.
Compounds:
- alpha-D-galactose (MNXM1364486; chebi:28061), C6H12O6, charge 0, SMILES OC[C@H]1O[C@H](O)[C@H](O)[C@@H](O)[C@H]1O
- Galactan (ECMDB21653) (MNXM1563979; vmhM:galactan), C12H20O11*2, charge 0, SMILES [*]O[C@@H]1O[C@H](CO)[C@H](O[C@@H]2O[C@H](CO)[C@H](O[*])[C@H](O)[C@H]2O)[C@H](O)[C@H]1O
- H2O (WATER; mnx:WATER), H2O, charge 0, SMILES [H]O[H]

The same reaction in each source database:
- VMH GALASE_GALe: 4 Water + Galactan (ECMDB21653) => 4 D-Galactose
- VMH GALASE_GALepp: 4 Water + Galactan (ECMDB21653) => 4 D-Galactose
